One subsystem of iEKO11_1354, a genome-scale metabolic model of Escherichia coli KO11FL: 271 reactions and 7 genes (part 1 of 2).

1. (R)-Propane-1,2-diol transport via diffusion (extracellular to periplasm)
   (R)-Propane-1,2-diol [extracellular space] <-> (R)-Propane-1,2-diol [periplasm]
   Genes: EKO11_3566 or EKO11_2901 or EKO11_2437 or EKO11_1540
   MetaNetX MNXR94683

2. (S)-Propane-1,2-diol transport via diffusion (extracellular to periplasm)
   (S)-Propane-1,2-diol [extracellular space] <-> (S)-Propane-1,2-diol [periplasm]
   Genes: EKO11_3566 or EKO11_2901 or EKO11_2437 or EKO11_1540
   MetaNetX MNXR94684

3. 23cAMP transport via diffusion (extracellular to periplasm)
   2',3'-Cyclic AMP [extracellular space] <-> 2',3'-Cyclic AMP [periplasm]
   Genes: EKO11_3566 or EKO11_2901 or EKO11_2437 or EKO11_1540
   MetaNetX MNXR94718

4. 23cCMP transport via diffusion (extracellular to periplasm)
   2',3'-Cyclic CMP [extracellular space] <-> 2',3'-Cyclic CMP [periplasm]
   Genes: EKO11_3566 or EKO11_2901 or EKO11_2437 or EKO11_1540
   MetaNetX MNXR94720

5. 23cGMP transport via diffusion (extracellular to periplasm)
   2',3'-Cyclic GMP [extracellular space] <-> 2',3'-Cyclic GMP [periplasm]
   Genes: EKO11_3566 or EKO11_2901 or EKO11_2437 or EKO11_1540
   MetaNetX MNXR94721

6. 23cUMP transport via diffusion (extracellular to periplasm)
   2',3'-Cyclic UMP [extracellular space] <-> 2',3'-Cyclic UMP [periplasm]
   Genes: EKO11_3566 or EKO11_2901 or EKO11_2437 or EKO11_1540
   MetaNetX MNXR94726

7. 2,3-diaminopropionate transport via diffusion
   2,3-diaminopropionate [extracellular space] <-> 2,3-diaminopropionate [periplasm]
   Genes: EKO11_3566 or EKO11_2901 or EKO11_2437 or EKO11_1540
   MetaNetX MNXR94728

8. Meso-2,6-Diaminoheptanedioate transport via diffusion (extracellular to periplasm)
   Meso-2,6-Diaminoheptanedioate [extracellular space] <-> Meso-2,6-Diaminoheptanedioate [periplasm]
   Genes: EKO11_3566 or EKO11_2901 or EKO11_2437 or EKO11_1540
   MetaNetX MNXR94741

9. Dihydroxyphenylacetaldehyde transport via diffusion (extracellular to periplasm)
   3,4-Dihydroxyphenylacetaldehyde [extracellular space] <-> 3,4-Dihydroxyphenylacetaldehyde [periplasm]
   Genes: EKO11_3566 or EKO11_2901 or EKO11_2437 or EKO11_1540
   MetaNetX MNXR94848

10. 3AMP transport via diffusion (extracellular to periplasm)
   3 AMP [extracellular space] <-> 3 AMP [periplasm]
   Genes: EKO11_3566 or EKO11_2901 or EKO11_2437 or EKO11_1540
   MetaNetX MNXR94857

11. 3CMP transport via diffusion (extracellular to periplasm)
   3 CMP [extracellular space] <-> 3 CMP [periplasm]
   Genes: EKO11_3566 or EKO11_2901 or EKO11_2437 or EKO11_1540
   MetaNetX MNXR94861

12. 3GMP transport via diffusion (extracellular to periplasm)
   Guanosine 3 phosphate [extracellular space] <-> Guanosine 3 phosphate [periplasm]
   Genes: EKO11_2901 or EKO11_2437 or EKO11_1540 or EKO11_3566
   MetaNetX MNXR94868

13. LalaDgluMdap (tripeptide) transport via diffusion (extracellular to periplasm)
   L-alanine-D-glutamate-meso-2,6-diaminoheptanedioate [extracellular space] <-> L-alanine-D-glutamate-meso-2,6-diaminoheptanedioate [periplasm]
   Genes: EKO11_3566 or EKO11_2901 or EKO11_2437 or EKO11_1540
   MetaNetX MNXR94971

14. 3UMP transport via diffusion (extracellular to periplasm)
   3 UMP [extracellular space] <-> 3 UMP [periplasm]
   Genes: EKO11_3566 or EKO11_2901 or EKO11_2437 or EKO11_1540
   MetaNetX MNXR94983

15. 4-hydroxyphenylacetaldehyde transport via diffusion (extracellular to periplasm)
   4-Hydroxyphenylacetaldehyde [extracellular space] <-> 4-Hydroxyphenylacetaldehyde [periplasm]
   Genes: EKO11_3566 or EKO11_2901 or EKO11_2437 or EKO11_1540
   MetaNetX MNXR95017

16. LalaDgluMdapDala (pentapeptide) transport via diffusion (extracellular to periplasm)
   L-alanine-D-glutamate-meso-2,6-diaminoheptanedioate-D-alanine [extracellular space] <-> L-alanine-D-glutamate-meso-2,6-diaminoheptanedioate-D-alanine [periplasm]
   Genes: EKO11_3566 or EKO11_2901 or EKO11_2437 or EKO11_1540
   MetaNetX MNXR95051

17. 3-hydroxypropionate transport via diffusion (extracellular to periplasm)
   3-Hydroxypropanoate [extracellular space] <-> 3-Hydroxypropanoate [periplasm]
   Genes: EKO11_2437 or EKO11_2901 or EKO11_1540 or EKO11_3566
   Rhea 34951, 34953; MetaNetX MNXR94904

18. 5-Dehydro-D-gluconate transport via diffusion (extracellular to periplasm)
   5-Dehydro-D-gluconate [extracellular space] <-> 5-Dehydro-D-gluconate [periplasm]
   Genes: EKO11_3566 or EKO11_2901 or EKO11_1540 or EKO11_2437
   MetaNetX MNXR95067

19. 5-Methylthio-D-ribose transport via proton diffusion (extracellular to periplasm)
   5-Methylthio-D-ribose [extracellular space] <-> 5-Methylthio-D-ribose [periplasm]
   Genes: EKO11_2437 or EKO11_2901 or EKO11_1540 or EKO11_3566
   Rhea 34955, 34958; MetaNetX MNXR95091

20. 4-aminobutyrate transport via diffusion (extracellular to periplasm)
   4-Aminobutanoate [extracellular space] <-> 4-Aminobutanoate [periplasm]
   Genes: EKO11_3566 or EKO11_2901 or EKO11_2437 or EKO11_1540
   Rhea 35035, 35036; MetaNetX MNXR94993

21. Acetoacetate transport via diffusion (extracellular to periplasm)
   Acetoacetate [extracellular space] <-> Acetoacetate [periplasm]
   Genes: EKO11_3566 or EKO11_2901 or EKO11_2437 or EKO11_1540
   Rhea 29753, 29752; MetaNetX MNXR95208

22. Acetaldehyde transport via diffusion (extracellular to periplasm)
   Acetaldehyde [extracellular space] <-> Acetaldehyde [periplasm]
   Genes: EKO11_3566 or EKO11_2901 or EKO11_2437 or EKO11_1540
   MetaNetX MNXR95212

23. N-acetyl-D-galactosamine transport via diffusion (extracellular to periplasm)
   N-Acetyl-D-galactosamine [extracellular space] <-> N-Acetyl-D-galactosamine [periplasm]
   Genes: EKO11_3566 or EKO11_2901 or EKO11_2437 or EKO11_1540
   MetaNetX MNXR95244

24. N-acetyl-D-glucosamine 1-phosphate transport via diffusion (extracellular to periplasm)
   N-Acetyl-D-glucosamine 1-phosphate [extracellular space] <-> N-Acetyl-D-glucosamine 1-phosphate [periplasm]
   Genes: EKO11_3566 or EKO11_2901 or EKO11_2437 or EKO11_1540
   MetaNetX MNXR95246

25. N-acetyl-D-galactosamine 1-phosphate transport via diffusion (extracellular to periplasm)
   N-Acetyl-D-galactosamine 1-phosphate [extracellular space] <-> N-Acetyl-D-galactosamine 1-phosphate [periplasm]
   Genes: EKO11_3566 or EKO11_2901 or EKO11_2437 or EKO11_1540
   MetaNetX MNXR95234

26. N-Acetyl-D-glucosamine transport via diffusion (extracellular to periplasm)
   N-Acetyl-D-glucosamine [extracellular space] <-> N-Acetyl-D-glucosamine [periplasm]
   Genes: EKO11_3566 or EKO11_2901 or EKO11_2437 or EKO11_1540
   MetaNetX MNXR95252

27. Adenine transport via diffusion (extracellular to periplasm)
   Adenine [extracellular space] <-> Adenine [periplasm]
   Genes: EKO11_3566 or EKO11_2901 or EKO11_2437 or EKO11_1540
   MetaNetX MNXR95445

28. N-acetyl-D-mannosamine transport via diffusion (extracellular to periplasm)
   N-Acetyl-D-mannosamine [extracellular space] <-> N-Acetyl-D-mannosamine [periplasm]
   Genes: EKO11_3566 or EKO11_2901 or EKO11_2437 or EKO11_1540
   MetaNetX MNXR95277

29. N-acetylmuramate transport via diffusion (extracellular to periplasm)
   N-Acetylmuramate [extracellular space] -> N-Acetylmuramate [periplasm]
   Genes: EKO11_3566 or EKO11_2901 or EKO11_2437 or EKO11_1540
   MetaNetX MNXR95279

30. O-Acetyl-L-serine transport via diffusion (extracellular to periplasm)
   O-Acetyl-L-serine [extracellular space] <-> O-Acetyl-L-serine [periplasm]
   Genes: EKO11_2437 or EKO11_1540 or EKO11_3566 or EKO11_2901
   Rhea 29659, 29660; MetaNetX MNXR95416

31. Agmatine transport via diffusion (extracellular to periplasm)
   Agmatine [extracellular space] <-> Agmatine [periplasm]
   Genes: EKO11_3566 or EKO11_2901 or EKO11_2437 or EKO11_1540
   MetaNetX MNXR95556

32. Acetate transport via diffusion (extracellular to periplasm)
   Acetate [extracellular space] <-> Acetate [periplasm]
   Genes: EKO11_3566 or EKO11_2901 or EKO11_2437 or EKO11_1540
   Rhea 27817, 27814; MetaNetX MNXR95431

33. Alpha-ketoglutarate transport via diffusion (extracellular to periplasm)
   2-Oxoglutarate [extracellular space] <-> 2-Oxoglutarate [periplasm]
   Genes: EKO11_3566 or EKO11_2901 or EKO11_2437 or EKO11_1540
   MetaNetX MNXR95663

34. L-alanine transport via diffusion (extracellular to periplasm)
   L-Alanine [extracellular space] <-> L-Alanine [periplasm]
   Genes: EKO11_3566 or EKO11_2901 or EKO11_2437 or EKO11_1540
   MetaNetX MNXR95706

35. D-alanyl-D-alanine (DalaDala) transport via diffusion (extracellular to periplasm)
   D-Alanyl-D-alanine [extracellular space] <-> D-Alanyl-D-alanine [periplasm]
   Genes: EKO11_3566 or EKO11_2901 or EKO11_2437 or EKO11_1540
   MetaNetX MNXR95679

36. Arbutin transport via diffusion (extracellular to periplasm)
   Arbutin [extracellular space] -> Arbutin [periplasm]
   Genes: EKO11_1540 or EKO11_2437 or EKO11_3566 or EKO11_2901
   Rhea 35024, 35025; MetaNetX MNXR95933

37. L-arabinose transport via diffusion (extracellular to periplasm)
   L-Arabinose [extracellular space] <-> L-Arabinose [periplasm]
   Genes: EKO11_3566 or EKO11_2901 or EKO11_2437 or EKO11_1540
   MetaNetX MNXR95913

38. L-aspartate transport via diffusion (extracellular to periplasm)
   L-Aspartate [extracellular space] <-> L-Aspartate [periplasm]
   Genes: EKO11_3566 or EKO11_2901 or EKO11_2437 or EKO11_1540
   MetaNetX MNXR96107

39. L-arginine transport via diffusion (extracellular to periplasm)
   L-Arginine [extracellular space] <-> L-Arginine [periplasm]
   Genes: EKO11_3566 or EKO11_2901 or EKO11_2437 or EKO11_1540
   Rhea 32145, 32143; MetaNetX MNXR95951

40. L-ascorbate transport via diffusion (extracellular to periplasm)
   L-Ascorbate [extracellular space] <-> L-Ascorbate [periplasm]
   Genes: EKO11_3566 or EKO11_2901 or EKO11_2437 or EKO11_1540
   MetaNetX MNXR138070

41. Beta-alanine transport via diffusion (extracellular to periplasm)
   Beta-Alanine [extracellular space] <-> Beta-Alanine [periplasm]
   Genes: EKO11_3566 or EKO11_2901 or EKO11_2437 or EKO11_1540
   MetaNetX MNXR95682

42. Biotin transport via diffusion (extracellular to periplasm)
   Biotin [extracellular space] <-> Biotin [periplasm]
   Genes: EKO11_1540 or EKO11_2437 or EKO11_3566 or EKO11_2901
   Rhea 28459, 28461; MetaNetX MNXR96333

43. L-asparagine transport via diffusion (extracellular to periplasm)
   L-Asparagine [extracellular space] <-> L-Asparagine [periplasm]
   Genes: EKO11_3566 or EKO11_2901 or EKO11_2437 or EKO11_1540
   MetaNetX MNXR96069

44. Butanesulfonate transport via diffusion (extracellular to periplasm)
   Butanesulfonate [extracellular space] <-> Butanesulfonate [periplasm]
   Genes: EKO11_3566 or EKO11_2901 or EKO11_2437 or EKO11_1540
   MetaNetX MNXR96351

45. Butyrate transport via diffusion (extracellular to periplasm)
   Butyrate (n-C4:0) [extracellular space] <-> Butyrate (n-C4:0) [periplasm]
   Genes: EKO11_3566 or EKO11_2901 or EKO11_2437 or EKO11_1540
   MetaNetX MNXR96352

46. Arsenite transport via diffusion (extracellular to periplasm)
   Arsenite [extracellular space] <-> Arsenite [periplasm]
   Genes: EKO11_3566 or EKO11_2901 or EKO11_2437 or EKO11_1540
   MetaNetX MNXR96073

47. Calcium (Ca+2) transport via diffusion (extracellular to periplasm), EC 3.6.3.8
   Calcium [extracellular space] <-> Calcium [periplasm]
   Genes: EKO11_3566 or EKO11_2901 or EKO11_2437 or EKO11_1540
   Rhea 29671, 29674; MetaNetX MNXR96436

48. Allantoin transport via diffusion (extracellular to periplasm)
   Allantoin [extracellular space] <-> Allantoin [periplasm]
   Genes: EKO11_3566 or EKO11_2901 or EKO11_2437 or EKO11_1540
   MetaNetX MNXR95771

49. Cadmium (Cd+2) transport via diffusion (extracellular to periplasm)
   Cadmium [extracellular space] <-> Cadmium [periplasm]
   Genes: EKO11_3566 or EKO11_2901 or EKO11_2437 or EKO11_1540
   Rhea 28709, 28708; MetaNetX MNXR96499

50. Chloride (Cl-1) transport via diffusion (extracellular to periplasm)
   Chloride [extracellular space] <-> Chloride [periplasm]
   Genes: EKO11_3566 or EKO11_2901 or EKO11_2437 or EKO11_1540
   Rhea 29823, 29824; MetaNetX MNXR96797

51. CMP transport via diffusion (extracellular to periplasm)
   CMP [extracellular space] <-> CMP [periplasm]
   Genes: EKO11_3566 or EKO11_2901 or EKO11_2437 or EKO11_1540
   MetaNetX MNXR96806

52. Chloramphenicol transport via diffusion (extracellular to periplasm)
   Chloramphenicol [extracellular space] <-> Chloramphenicol [periplasm]
   Genes: EKO11_2437 or EKO11_1540 or EKO11_2901 or EKO11_3566
   Rhea 35288, 35290; MetaNetX MNXR96808

53. CO2 transport via diffusion (extracellular to periplasm)
   CO2 [extracellular space] <-> CO2 [periplasm]
   Genes: EKO11_3566 or EKO11_2901 or EKO11_2437 or EKO11_1540
   MetaNetX MNXR96810

54. Allose transport via diffusion (extracellular to periplasm)
   D-Allose [extracellular space] <-> D-Allose [periplasm]
   Genes: EKO11_3566 or EKO11_2901 or EKO11_2437 or EKO11_1540
   MetaNetX MNXR95776

55. Cobalt (Co+2) transport via diffusion (extracellular to periplasm)
   Co2+ [extracellular space] <-> Co2+ [periplasm]
   Genes: EKO11_3566 or EKO11_2901 or EKO11_2437 or EKO11_1540
   Rhea 28579, 28580; MetaNetX MNXR96821

56. L-Cysteinylglycine transport via diffusion (extracellular to periplasm)
   Cys Gly [extracellular space] <-> Cys Gly [periplasm]
   Genes: EKO11_3566 or EKO11_2901 or EKO11_2437 or EKO11_1540
   MetaNetX MNXR96658

57. Choline transport via diffusion (extracellular to periplasm)
   Choline [extracellular space] <-> Choline [periplasm]
   Genes: EKO11_3566 or EKO11_2901 or EKO11_2437 or EKO11_1540
   Rhea 32753, 32754; MetaNetX MNXR96693

58. Chitobiose transport via diffusion (extracellular to periplasm)
   N,N'-diacetylchitobiose [extracellular space] <-> N,N'-diacetylchitobiose [periplasm]
   Genes: EKO11_1540 or EKO11_2901 or EKO11_2437 or EKO11_3566
   MetaNetX MNXR138171

59. Citrate transport via diffusion (extracellular to periplasm)
   Citrate [extracellular space] <-> Citrate [periplasm]
   Genes: EKO11_3566 or EKO11_2901 or EKO11_2437 or EKO11_1540
   Rhea 33184, 33186; MetaNetX MNXR96756

60. D-carnitine transport via diffusion (extracellular to periplasm)
   D-Carnitine [extracellular space] <-> D-Carnitine [periplasm]
   Genes: EKO11_2437 or EKO11_1540 or EKO11_2901 or EKO11_3566
   Rhea 35067, 35068; MetaNetX MNXR96904

61. L-carnitine transport via diffusion (extracellular to periplasm)
   L-Carnitine [extracellular space] <-> L-Carnitine [periplasm]
   Genes: EKO11_3566 or EKO11_2901 or EKO11_2437 or EKO11_1540
   Rhea 34962, 34960; MetaNetX MNXR96906

62. Cytosine transport via diffusion (extracellular to periplasm)
   Cytosine [extracellular space] <-> Cytosine [periplasm]
   Genes: EKO11_3566 or EKO11_2901 or EKO11_2437 or EKO11_1540
   MetaNetX MNXR96928

63. Copper (Cu+2) transport via diffusion (extracellular to periplasm)
   Copper [extracellular space] <-> Copper [periplasm]
   Genes: EKO11_1540 or EKO11_3566 or EKO11_2901 or EKO11_2437
   Rhea 28705, 28706; MetaNetX MNXR96951

64. Copper (Cu+1) transport via diffusion (extracellular to periplasm)
   Cu+ [extracellular space] <-> Cu+ [periplasm]
   Genes: EKO11_3566 or EKO11_2901 or EKO11_2437 or EKO11_1540
   MetaNetX MNXR96954

65. Cyanide transport via diffusion (extracellular to periplasm)
   Hydrogen cyanide [extracellular space] <-> Hydrogen cyanide [periplasm]
   Genes: EKO11_3566 or EKO11_2901 or EKO11_2437 or EKO11_1540
   MetaNetX MNXR96957

66. Cyanate transport via diffusion (extracellular to periplasm)
   Cyanate [extracellular space] <-> Cyanate [periplasm]
   Genes: EKO11_3566 or EKO11_2901 or EKO11_2437 or EKO11_1540
   MetaNetX MNXR96963

67. D-cysteine transport via diffusion (extracellular to periplasm)
   D-Cysteine [extracellular space] <-> D-Cysteine [periplasm]
   Genes: EKO11_3566 or EKO11_2901 or EKO11_2437 or EKO11_1540
   MetaNetX MNXR96997

68. Decanoate transport via diffusion (extracellular to periplasm)
   Decanoate (n-C10:0) [extracellular space] <-> Decanoate (n-C10:0) [periplasm]
   Genes: EKO11_3566 or EKO11_2901 or EKO11_2437 or EKO11_1540
   MetaNetX MNXR97181

69. DCMP transport via diffusion (extracellular to periplasm)
   DCMP [extracellular space] <-> DCMP [periplasm]
   Genes: EKO11_3566 or EKO11_2901 or EKO11_2437 or EKO11_1540
   MetaNetX MNXR97186

70. L-cysteine transport via diffusion (extracellular to periplasm)
   L-Cysteine [extracellular space] <-> L-Cysteine [periplasm]
   Genes: EKO11_3566 or EKO11_2901 or EKO11_2437 or EKO11_1540
   Rhea 29655, 29656; MetaNetX MNXR97029

71. 2-dehydro-3-deoxy-D-gluconate transport via diffusion (extracellular to periplasm)
   2-Dehydro-3-deoxy-D-gluconate [extracellular space] <-> 2-Dehydro-3-deoxy-D-gluconate [periplasm]
   Genes: EKO11_2901 or EKO11_2437 or EKO11_1540 or EKO11_3566
   MetaNetX MNXR138208

72. Cytidine transport via diffusion (extracellular to periplasm)
   Cytidine [extracellular space] <-> Cytidine [periplasm]
   Genes: EKO11_3566 or EKO11_2901 or EKO11_2437 or EKO11_1540
   MetaNetX MNXR97043

73. AMP transport via diffusion (extracellular to periplasm)
   AMP [extracellular space] <-> AMP [periplasm]
   Genes: EKO11_1540 or EKO11_2901 or EKO11_2437 or EKO11_3566
   MetaNetX MNXR95830

74. GlcNAc-anhMurNAc transport via diffusion (extracellular to periplasm)
   N-Acetyl-D-glucosamine(anhydrous)N-Acetylmuramic acid [extracellular space] <-> N-Acetyl-D-glucosamine(anhydrous)N-Acetylmuramic acid [periplasm]
   Genes: EKO11_3566 or EKO11_2901 or EKO11_2437 or EKO11_1540
   MetaNetX MNXR95839

75. DGMP transport via diffusion (extracellular to periplasm)
   DGMP [extracellular space] <-> DGMP [periplasm]
   Genes: EKO11_3566 or EKO11_2901 or EKO11_2437 or EKO11_1540
   MetaNetX MNXR97322

76. D-lactate transport via diffusion (extracellular to periplasm)
   D-Lactate [extracellular space] <-> D-Lactate [periplasm]
   Genes: EKO11_3566 or EKO11_2901 or EKO11_2437 or EKO11_1540
   MetaNetX MNXR97840

77. Deoxyguanosine transport via diffusion (extracellular to periplasm)
   Deoxyguanosine [extracellular space] <-> Deoxyguanosine [periplasm]
   Genes: EKO11_3566 or EKO11_2901 or EKO11_2437 or EKO11_1540
   MetaNetX MNXR97324

78. Dihydroxyacetone transport via diffusion (extracellular to periplasm)
   Dihydroxyacetone [extracellular space] <-> Dihydroxyacetone [periplasm]
   Genes: EKO11_3566 or EKO11_2901 or EKO11_2437 or EKO11_1540
   MetaNetX MNXR97367

79. D-Alanine transport via diffusion (extracellular to periplasm)
   D-Alanine [extracellular space] <-> D-Alanine [periplasm]
   Genes: EKO11_3566 or EKO11_2901 or EKO11_2437 or EKO11_1540
   MetaNetX MNXR95702

80. DAMP transport via diffusion (extracellular to periplasm)
   DAMP [extracellular space] <-> DAMP [periplasm]
   Genes: EKO11_3566 or EKO11_2901 or EKO11_2437 or EKO11_1540
   MetaNetX MNXR97136

81. 1,5-Diaminopentane transport via diffusion (extracellular to periplasm)
   1,5-Diaminopentane [extracellular space] <-> 1,5-Diaminopentane [periplasm]
   Genes: EKO11_3566 or EKO11_2901 or EKO11_2437 or EKO11_1540
   MetaNetX MNXR97147

82. DIMP transport via diffusion (extracellular to periplasm)
   DIMP C10H12N4O7P [extracellular space] <-> DIMP C10H12N4O7P [periplasm]
   Genes: EKO11_3566 or EKO11_2901 or EKO11_2437 or EKO11_1540
   MetaNetX MNXR97463

83. Deoxyinosine transport via diffusion (extracellular to periplasm)
   Deoxyinosine [extracellular space] <-> Deoxyinosine [periplasm]
   Genes: EKO11_3566 or EKO11_2901 or EKO11_2437 or EKO11_1540
   MetaNetX MNXR97466

84. Dimethyl sulfoxide transport via diffusion (extracellular to periplasm)
   Dimethyl sulfoxide [extracellular space] <-> Dimethyl sulfoxide [periplasm]
   Genes: EKO11_3566 or EKO11_2901 or EKO11_2437 or EKO11_1540
   Rhea 29700, 29701; MetaNetX MNXR97533

85. Dimethyl sulfide transport via diffusion (extracellular to periplasm)
   Dimethyl sulfide [extracellular space] <-> Dimethyl sulfide [periplasm]
   Genes: EKO11_3566 or EKO11_2901 or EKO11_2437 or EKO11_1540
   MetaNetX MNXR97534

86. Dopamine transport via diffusion (extracellular to periplasm)
   Dopamine [extracellular space] <-> Dopamine [periplasm]
   Genes: EKO11_3566 or EKO11_2901 or EKO11_2437 or EKO11_1540
   MetaNetX MNXR97758

87. Doxorubicin transport via diffusion (extracellular to periplasm)
   Doxorubicin [extracellular space] <-> Doxorubicin [periplasm]
   Genes: EKO11_2437 or EKO11_1540 or EKO11_2901 or EKO11_3566
   Rhea 35079, 35081; MetaNetX MNXR97760

88. D-serine transport via diffusion (extracellular to periplasm)
   D-Serine [extracellular space] <-> D-Serine [periplasm]
   Genes: EKO11_3566 or EKO11_2901 or EKO11_2437 or EKO11_1540
   Rhea 29457, 29456; MetaNetX MNXR97799

89. DTMP transport via diffusion (extracellular to periplasm)
   DTMP [extracellular space] <-> DTMP [periplasm]
   Genes: EKO11_3566 or EKO11_2901 or EKO11_2437 or EKO11_1540
   MetaNetX MNXR97806

90. DUMP transport via diffusion (extracellular to periplasm)
   DUMP [extracellular space] <-> DUMP [periplasm]
   Genes: EKO11_3566 or EKO11_2901 or EKO11_2437 or EKO11_1540
   MetaNetX MNXR97813

91. Ethanolamine transport via diffusion (extracellular)
   Ethanolamine [extracellular space] <-> Ethanolamine [periplasm]
   Genes: EKO11_3566 or EKO11_2901 or EKO11_2437 or EKO11_1540
   Rhea 32750, 32749; MetaNetX MNXR97974

92. Ethanesulfonate transport via diffusion (extracellular to periplasm)
   Ethanesulfonate [extracellular space] <-> Ethanesulfonate [periplasm]
   Genes: EKO11_3566 or EKO11_2901 or EKO11_2437 or EKO11_1540
   MetaNetX MNXR97978

93. Ethanol transport via diffusion (extracellular to periplasm)
   Ethanol [extracellular space] <-> Ethanol [periplasm]
   Genes: EKO11_3566 or EKO11_2901 or EKO11_2437 or EKO11_1540
   Rhea 35269, 35267; MetaNetX MNXR97980

94. Fructose 6-phosphate transport via diffusion (extracellular to periplasm)
   D-Fructose 6-phosphate [extracellular space] <-> D-Fructose 6-phosphate [periplasm]
   Genes: EKO11_3566 or EKO11_2901 or EKO11_2437 or EKO11_1540
   MetaNetX MNXR99076

95. Iron (III) transport via diffusion (extracellular to periplasm)
   Iron (Fe3+) [extracellular space] <-> Iron (Fe3+) [periplasm]
   Genes: EKO11_3566 or EKO11_2901 or EKO11_2437 or EKO11_1540
   Rhea 34973, 34972; MetaNetX MNXR99522

96. Fructoselysine transporter via diffusion (extracellular)
   Fructoselysine [extracellular space] <-> Fructoselysine [periplasm]
   Genes: EKO11_3566 or EKO11_2901 or EKO11_2437 or EKO11_1540
   Rhea 28457, 28455; MetaNetX MNXR99657

97. D-fructuronate transport via diffusion (extracellular)
   D-Fructuronate [extracellular space] <-> D-Fructuronate [periplasm]
   Genes: EKO11_3566 or EKO11_2901 or EKO11_2437 or EKO11_1540
   MetaNetX MNXR99659

98. D-fructose transport via diffusion (extracellular to periplasm)
   D-Fructose [extracellular space] <-> D-Fructose [periplasm]
   Genes: EKO11_3566 or EKO11_2901 or EKO11_2437 or EKO11_1540
   MetaNetX MNXR99663

99. L-fucose transport via diffusion (extracellular to periplasm)
   L-Fucose [extracellular space] <-> L-Fucose [periplasm]
   Genes: EKO11_3566 or EKO11_2901 or EKO11_2437 or EKO11_1540
   MetaNetX MNXR99704

100. Fumarate transport via diffusion (extracellular to periplasm)
   Fumarate [extracellular space] <-> Fumarate [periplasm]
   Genes: EKO11_3566 or EKO11_2901 or EKO11_2437 or EKO11_1540
   MetaNetX MNXR99715

101. Fusidic acid transport via diffusion (extracellular to periplasm)
   Fusidic acid [extracellular space] <-> Fusidic acid [periplasm]
   Genes: EKO11_2437 or EKO11_1540 or EKO11_2901 or EKO11_3566
   Rhea 35106, 35105; MetaNetX MNXR99717

102. D-glucose 1-phosphate transport via diffusion
   D-Glucose 1-phosphate [extracellular space] <-> D-Glucose 1-phosphate [periplasm]
   Genes: EKO11_3566 or EKO11_2901 or EKO11_2437 or EKO11_1540
   MetaNetX MNXR99849

103. Formate transport via diffusion (extracellular to periplasm)
   Formate [extracellular space] <-> Formate [periplasm]
   Genes: EKO11_3566 or EKO11_2901 or EKO11_2437 or EKO11_1540
   Rhea 29681, 29680; MetaNetX MNXR99620

104. Glycero-3-phosphocholine transport via diffusion (extracellular to periplasm)
   Sn-Glycero-3-phosphocholine [extracellular space] <-> Sn-Glycero-3-phosphocholine [periplasm]
   Genes: EKO11_3566 or EKO11_2901 or EKO11_2437 or EKO11_1540
   Rhea 32912, 32911; MetaNetX MNXR99874

105. Glycero-3-phosphoethanolamine transport via diffusion (extracellular to periplasm)
   Sn-Glycero-3-phosphoethanolamine [extracellular space] <-> Sn-Glycero-3-phosphoethanolamine [periplasm]
   Genes: EKO11_2901 or EKO11_2437 or EKO11_1540 or EKO11_3566
   MetaNetX MNXR99884

106. Glycerophoglycerol transport via diffusion (extracellular to periplasm)
   Glycerophosphoglycerol [extracellular space] <-> Glycerophosphoglycerol [periplasm]
   Genes: EKO11_3566 or EKO11_2901 or EKO11_2437 or EKO11_1540
   MetaNetX MNXR99886

107. Glycerophosphserine transport via diffusion (extracellular to periplasm)
   Glycerophosphoserine [extracellular space] <-> Glycerophosphoserine [periplasm]
   Genes: EKO11_3566 or EKO11_2901 or EKO11_2437 or EKO11_1540
   MetaNetX MNXR99893

108. Glycero-3-phospho-1-inositol transport via diffusion (extracellular to periplasm)
   Sn-Glycero-3-phospho-1-inositol [extracellular space] <-> Sn-Glycero-3-phospho-1-inositol [periplasm]
   Genes: EKO11_3566 or EKO11_2901 or EKO11_2437 or EKO11_1540
   Rhea 32918, 32917; MetaNetX MNXR99888

109. Glucose 6-phosphate transport via diffusion (extracellular to periplasm)
   D-Glucose 6-phosphate [extracellular space] <-> D-Glucose 6-phosphate [periplasm]
   Genes: EKO11_3566 or EKO11_2901 or EKO11_2437 or EKO11_1540
   MetaNetX MNXR99915

110. D-galactose 1-phosphate transport via diffusion (extracellular to periplasm)
   Alpha-D-Galactose 1-phosphate [extracellular space] <-> Alpha-D-Galactose 1-phosphate [periplasm]
   Genes: EKO11_3566 or EKO11_2901 or EKO11_2437 or EKO11_1540
   MetaNetX MNXR99923

111. Beta D-galactose transport via diffusion (extracellular to periplasm)
   Beta D-Galactose [extracellular space] <-> Beta D-Galactose [periplasm]
   Genes: EKO11_3566 or EKO11_2901 or EKO11_2437 or EKO11_1540
   MetaNetX MNXR99953

112. L-galactonate transport via diffusion (extracellular to periplasm)
   L-Galactonate [extracellular space] <-> L-Galactonate [periplasm]
   Genes: EKO11_1540 or EKO11_2437 or EKO11_2901 or EKO11_3566
   MetaNetX MNXR99959

113. D-gluconate transport via diffusion (extracellular to periplasm)
   D-Gluconate [extracellular space] <-> D-Gluconate [periplasm]
   Genes: EKO11_3566 or EKO11_2901 or EKO11_2437 or EKO11_1540
   MetaNetX MNXR100210

114. D-galactonate transport via diffusion (extracellular to periplasm)
   D-Galactonate [extracellular space] <-> D-Galactonate [periplasm]
   Genes: EKO11_3566 or EKO11_2901 or EKO11_2437 or EKO11_1540
   MetaNetX MNXR99961

115. D-galactarte transport via diffusion (extracellular to periplasm)
   D-Galactarate [extracellular space] <-> D-Galactarate [periplasm]
   Genes: EKO11_3566 or EKO11_2901 or EKO11_2437 or EKO11_1540
   Rhea 28478, 28480; MetaNetX MNXR99963

116. D-glucarate transport via diffusion (extracellular to periplasm)
   D-Glucarate [extracellular space] <-> D-Glucarate [periplasm]
   Genes: EKO11_3566 or EKO11_2901 or EKO11_2437 or EKO11_1540
   Rhea 28477, 28476; MetaNetX MNXR100222

117. D-glucuronate 1-phosphate transport via diffusion (extracellular to periplasm)
   D-Glucuronate 1-phosphate [extracellular space] <-> D-Glucuronate 1-phosphate [periplasm]
   Genes: EKO11_3566 or EKO11_2901 or EKO11_2437 or EKO11_1540
   MetaNetX MNXR100231

118. Galactitol transport via diffusion (extracellular to periplasm)
   Galactitol [extracellular space] <-> Galactitol [periplasm]
   Genes: EKO11_3566 or EKO11_2901 or EKO11_2437 or EKO11_1540
   Rhea 33146, 33144; MetaNetX MNXR100019

119. D-glucuronat transport via diffusion (extracellular to periplasm)
   D-Glucuronate [extracellular space] <-> D-Glucuronate [periplasm]
   Genes: EKO11_3566 or EKO11_2901 or EKO11_2437 or EKO11_1540
   MetaNetX MNXR100235

120. D-galacturonate transport via diffusion (extracellular to periplasm)
   D-Galacturonate [extracellular space] <-> D-Galacturonate [periplasm]
   Genes: EKO11_3566 or EKO11_2901 or EKO11_2437 or EKO11_1540
   MetaNetX MNXR100021

121. Glucose transport via diffusion (extracellular to periplasm)
   D-Glucose [extracellular space] <-> D-Glucose [periplasm]
   Genes: EKO11_3566 or EKO11_2901 or EKO11_2437 or EKO11_1540
   MetaNetX MNXR100188

122. D-galactose transport via diffusion (extracellular to periplasm)
   D-Galactose [extracellular space] <-> D-Galactose [periplasm]
   Genes: EKO11_3566 or EKO11_2901 or EKO11_2437 or EKO11_1540
   Rhea 34918, 34917; MetaNetX MNXR100025

123. D-glucosamine 6-phosphate transport via diffusion (extracellular to periplasm)
   D-Glucosamine 6-phosphate [extracellular space] <-> D-Glucosamine 6-phosphate [periplasm]
   Genes: EKO11_3566 or EKO11_2901 or EKO11_2437 or EKO11_1540
   MetaNetX MNXR100031

124. D-glucosamine transport via diffusion (extracellular to periplasm)
   D-Glucosamine [extracellular space] <-> D-Glucosamine [periplasm]
   Genes: EKO11_3566 or EKO11_2901 or EKO11_2437 or EKO11_1540
   MetaNetX MNXR100035

125. Formaldehyde transport via diffusion (extracellular to periplasm)
   Formaldehyde [extracellular space] <-> Formaldehyde [periplasm]
   Genes: EKO11_3566 or EKO11_2901 or EKO11_2437 or EKO11_1540
   MetaNetX MNXR99238

126. L-glutamine transport via diffusion (extracellular to periplasm)
   L-Glutamine [extracellular space] <-> L-Glutamine [periplasm]
   Genes: EKO11_3566 or EKO11_2901 or EKO11_2437 or EKO11_1540
   MetaNetX MNXR100259

127. Gamma-butyrobetaine transport via diffusion (extracellular to periplasm)
   Gamma-butyrobetaine [extracellular space] <-> Gamma-butyrobetaine [periplasm]
   Genes: EKO11_3566 or EKO11_2901 or EKO11_2437 or EKO11_1540
   Rhea 32838, 32837; MetaNetX MNXR100053

128. GDP transport via diffusion (extracellular to periplasm)
   GDP [extracellular space] <-> GDP [periplasm]
   Genes: EKO11_2437 or EKO11_1540 or EKO11_2901 or EKO11_3566
   MetaNetX MNXR100096

129. Glycine betaine transport via diffusion (extracellular to periplasm)
   Glycine betaine [extracellular space] <-> Glycine betaine [periplasm]
   Genes: EKO11_3566 or EKO11_2901 or EKO11_2437 or EKO11_1540
   Rhea 28945, 28944; MetaNetX MNXR100317

130. L-glutamate transport via diffusion (extracellular to periplasm)
   L-Glutamate [extracellular space] <-> L-Glutamate [periplasm]
   Genes: EKO11_3566 or EKO11_2901 or EKO11_2437 or EKO11_1540
   MetaNetX MNXR100301

131. Glyceraldehyde transport via diffusion (extracellular to periplasm)
   D-Glyceraldehyde [extracellular space] <-> D-Glyceraldehyde [periplasm]
   Genes: EKO11_3566 or EKO11_2901 or EKO11_2437 or EKO11_1540
   MetaNetX MNXR100311

132. Glycerol-2-phosphate transport via diffusion (extracellular to periplasm)
   Glycerol 2-phosphate [extracellular space] <-> Glycerol 2-phosphate [periplasm]
   Genes: EKO11_1540 or EKO11_3566 or EKO11_2901 or EKO11_2437
   MetaNetX MNXR100319

133. Glycerol-3-phosphate transport via diffusion (extracellular to periplasm)
   Glycerol 3-phosphate [extracellular space] <-> Glycerol 3-phosphate [periplasm]
   Genes: EKO11_3566 or EKO11_2901 or EKO11_2437 or EKO11_1540
   Rhea 34969, 34967; MetaNetX MNXR100308

134. D-glycerate transport via diffusion (extracellular to periplasm)
   (R)-Glycerate [extracellular space] <-> (R)-Glycerate [periplasm]
   Genes: EKO11_3566 or EKO11_2901 or EKO11_2437 or EKO11_1540
   MetaNetX MNXR100323

Subsystem: Transport, Outer Membrane Porin